MNXR205421: reaction in the MetaNetX namespace

Reaction: (S)-carnitine (MNXM1105736) [side 1] + (11Z)-Docos-11-enoylcarnitine (MNXM1505079) [side 2] = (S)-carnitine (MNXM1105736) [side 2] + (11Z)-Docos-11-enoylcarnitine (MNXM1505079) [side 1]
Mass and charge balanced. Transport between compartments.
Compounds:
- (S)-carnitine (MNXM1105736; chebi:11060), C7H15NO3, charge 0, SMILES C[N+](C)(C)C[C@@H](O)CC(=O)[O-]
- (11Z)-Docos-11-enoylcarnitine (MNXM1505079; hmdb:HMDB0241602), C29H55NO4, charge 0, SMILES CCCCCCCCCCC=CCCCCCCCCCC(=O)OC(CC(=O)[O-])C[N+](C)(C)C

The same reaction in each source database:
- VMH HMR_2709: L-Carnitine [cytosol] + Docosenoylcarnitine(11) [mitochondrion] => L-Carnitine [mitochondrion] + Docosenoylcarnitine(11) [cytosol]
- VMH HMR_2855: L-Carnitine [cytosol] + Docosenoylcarnitine(11) [endoplasmic reticulum] => L-Carnitine [endoplasmic reticulum] + Docosenoylcarnitine(11) [cytosol]
